AS3MT (Homo sapiens): relations recorded in Comparative Toxicogenomics Database (part 4 of 4)
Pathway Commons computed the links between genes from records about chemicals. Many just mean that two genes share a chemical or a treatment in the cited papers.

AS3MT changes the state of SNRPD2 [PMID 28537708, 32406909]; SNRPD3 [PMID 28537708, 32406909]; SNRPE [PMID 28537708, 32406909]; SNRPF [PMID 28537708, 32406909]; SNRPG [PMID 28537708, 32406909]; SNU13 [PMID 28537708, 32406909]; SNX13 [PMID 28537708, 32406909]; SNX2 [PMID 28537708, 32406909]; SNX24 [PMID 28537708, 32406909]; SNX3 [PMID 28537708, 32406909]; SNX7 [PMID 28537708, 32406909]; SNX9 [PMID 28537708, 32406909]; SOCS5 [PMID 28537708, 32406909]; SOD1 [PMID 28537708, 32406909]; SOD2 [PMID 28537708, 32406909]; SORL1 [PMID 28537708, 32406909]; SOS1 [PMID 28537708, 32406909]; SOS2 [PMID 28537708, 32406909]; SOX5 [PMID 28537708, 32406909]; SP4 [PMID 28537708, 32406909]; SPAG4 [PMID 28537708, 32406909]; SPAG5 [PMID 28537708, 32406909]; SPAG9 [PMID 28537708, 32406909]; SPAST [PMID 28537708, 32406909]; SPC25 [PMID 28537708, 32406909].
AS3MT changes the state of SPECC1 [PMID 28537708, 32406909]; SPECC1L [PMID 28537708, 32406909]; SPEN [PMID 28537708, 32406909]; SPIDR [PMID 28537708, 32406909]; SPIN1 [PMID 28537708, 32406909]; SPIN3 [PMID 28537708, 32406909]; SPIRE1 [PMID 28537708, 32406909]; SPMIP4 [PMID 28537708, 32406909]; SPOP [PMID 28537708, 32406909]; SPOPL [PMID 28537708, 32406909]; SPR [PMID 28537708, 32406909]; SPTAN1 [PMID 28537708, 32406909]; SPTBN1 [PMID 28537708, 32406909]; SPTLC1 [PMID 28537708, 32406909]; SPTLC2 [PMID 28537708, 32406909]; SQOR [PMID 28537708, 32406909]; SRBD1 [PMID 28537708, 32406909]; SRCAP [PMID 28537708, 32406909]; SRCIN1 [PMID 28537708, 32406909]; SRFBP1 [PMID 28537708, 32406909]; SRGAP1 [PMID 28537708, 32406909]; SRGAP2 [PMID 28537708, 32406909]; SRGAP2B [PMID 28537708, 32406909]; SRGAP3 [PMID 28537708, 32406909]; SRGN [PMID 28537708, 32406909].
AS3MT changes the state of SRI [PMID 28537708, 32406909]; SRP14 [PMID 28537708, 32406909]; SRP9 [PMID 28537708, 32406909]; SRPK1 [PMID 28537708, 32406909]; SRSF1 [PMID 28537708, 32406909]; SRSF3 [PMID 28537708, 32406909]; SRSF7 [PMID 28537708, 32406909]; SRSF9 [PMID 28537708, 32406909]; SRXN1 [PMID 28537708, 32406909]; SSBP1 [PMID 28537708, 32406909]; SSH1 [PMID 28537708, 32406909]; SSR3 [PMID 28537708, 32406909]; SSR4 [PMID 28537708, 32406909]; ST3GAL3 [PMID 28537708, 32406909]; ST8SIA4 [PMID 28537708, 32406909]; STAG2 [PMID 28537708, 32406909]; STAM [PMID 28537708, 32406909]; STAM-DT [PMID 28537708, 32406909]; STAMBP [PMID 28537708, 32406909]; STARD3NL [PMID 28537708, 32406909]; STARD9 [PMID 28537708, 32406909]; STAU1 [PMID 28537708, 32406909]; STIL [PMID 28537708, 32406909]; STK10 [PMID 28537708, 32406909]; STK3 [PMID 28537708, 32406909].
AS3MT changes the state of STK32B [PMID 28537708, 32406909]; STK38L [PMID 28537708, 32406909]; STK4-DT [PMID 28537708, 32406909]; STMN1 [PMID 28537708, 32406909]; STOML2 [PMID 28537708, 32406909]; STRN [PMID 28537708, 32406909]; STRN3 [PMID 28537708, 32406909]; STS [PMID 28537708, 32406909]; STT3A [PMID 28537708, 32406909]; STXBP1 [PMID 28537708, 32406909]; STXBP3 [PMID 28537708, 32406909]; STYXL1 [PMID 28537708, 32406909]; SUB1 [PMID 28537708, 32406909]; SUCLG1 [PMID 28537708, 32406909]; SUCLG2 [PMID 28537708, 32406909]; SUGT1 [PMID 28537708, 32406909]; SUMF2 [PMID 28537708, 32406909]; SUMO1 [PMID 28537708, 32406909]; SUMO2 [PMID 28537708, 32406909]; SUN1 [PMID 28537708, 32406909]; SUPT16H [PMID 28537708, 32406909]; SUPT4H1 [PMID 28537708, 32406909]; SURF2 [PMID 28537708, 32406909]; SVIL [PMID 28537708, 32406909]; SWI5 [PMID 28537708, 32406909].
AS3MT changes the state of SYAP1 [PMID 28537708, 32406909]; SYNE1 [PMID 28537708, 32406909]; SYNGR2 [PMID 28537708, 32406909]; SYNJ1 [PMID 28537708, 32406909]; SYNM [PMID 28537708, 32406909]; SYT1 [PMID 28537708, 32406909]; SYTL4 [PMID 28537708, 32406909]; SZT2 [PMID 28537708, 32406909]; TACC1 [PMID 28537708, 32406909]; TAF1A [PMID 28537708, 32406909]; TAF1B [PMID 28537708, 32406909]; TAF2 [PMID 28537708, 32406909]; TAF4B [PMID 28537708, 32406909]; TAF8 [PMID 28537708, 32406909]; TAF9B [PMID 28537708, 32406909]; TAGLN2 [PMID 28537708, 32406909]; TALDO1 [PMID 28537708, 32406909]; TANC2 [PMID 28537708, 32406909]; TAOK1 [PMID 28537708, 32406909]; TARDBP [PMID 28537708, 29109149]; TASOR2 [PMID 28537708, 32406909]; TASP1 [PMID 28537708, 32406909]; TATDN1 [PMID 28537708, 32406909]; TATDN3 [PMID 28537708, 32406909]; TBC1D23 [PMID 28537708, 32406909].
AS3MT changes the state of TBC1D5 [PMID 28537708, 32406909]; TBC1D8B [PMID 28537708, 32406909]; TBCA [PMID 28537708, 32406909]; TBCB [PMID 28537708, 32406909]; TBCE [PMID 28537708, 32406909]; TBL1XR1 [PMID 28537708, 32406909]; TBPL1 [PMID 28537708, 32406909]; TCEA1 [PMID 28537708, 32406909]; TCF12 [PMID 28537708, 32406909]; TCF7L1 [PMID 28537708, 32406909]; TCHP [PMID 28537708, 32406909]; TCP11L2 [PMID 28537708, 32406909]; TEAD1 [PMID 28537708, 32406909]; TEAD4 [PMID 28537708, 32406909]; TENM3 [PMID 28537708, 32406909]; TEP1 [PMID 28537708, 32406909]; TET2 [PMID 28537708, 32406909]; TEX2 [PMID 28537708, 32406909]; TFAP2C [PMID 28537708, 32406909]; TGFA [PMID 28537708]; TGFBRAP1 [PMID 28537708, 32406909]; TGIF1 [PMID 28537708, 32406909]; THNSL1 [PMID 28537708, 32406909]; THOC3 [PMID 28537708, 32406909]; THOC7 [PMID 28537708, 32406909].
AS3MT changes the state of THUMPD2 [PMID 28537708, 32406909]; TIA1 [PMID 28537708, 32406909]; TIAL1 [PMID 28537708, 29109149]; TIAM1 [PMID 28537708, 32406909]; TIGAR [PMID 28537708, 32406909]; TIGD2 [PMID 28537708, 32406909]; TIMELESS [PMID 28537708, 32406909]; TIMM17A [PMID 24315374, 28537708]; TIMM21 [PMID 28537708, 32406909]; TIMM23 [PMID 24315374, 28537708]; TIMMDC1 [PMID 28537708, 32406909]; TIPIN [PMID 28537708, 32406909]; TIPRL [PMID 28537708, 32406909]; TJP1 [PMID 28537708, 32406909]; TKT [PMID 28537708, 32406909]; TLK1 [PMID 28537708, 32406909]; TMA16 [PMID 28537708, 32406909]; TMA7 [PMID 28537708, 32406909]; TMBIM4 [PMID 28537708, 32406909]; TMCC3 [PMID 28537708, 32406909]; TMED2 [PMID 28537708, 32406909]; TMEM106C [PMID 28537708, 32406909]; TMEM116 [PMID 28537708, 32406909]; TMEM119 [PMID 28537708, 32406909]; TMEM126B [PMID 28537708, 32406909].
AS3MT changes the state of TMEM144 [PMID 28537708, 32406909]; TMEM147 [PMID 28537708, 32406909]; TMEM14A [PMID 28537708, 32406909]; TMEM14C [PMID 28537708, 32406909]; TMEM161A [PMID 28537708, 32406909]; TMEM18 [PMID 28537708, 32406909]; TMEM187 [PMID 28537708, 32406909]; TMEM208 [PMID 28537708, 32406909]; TMEM216 [PMID 28537708, 32406909]; TMEM218 [PMID 28537708, 32406909]; TMEM219 [PMID 28537708, 32406909]; TMEM237 [PMID 28537708, 32406909]; TMEM256 [PMID 28537708, 32406909]; TMEM258 [PMID 28537708, 32406909]; TMEM262 [PMID 28537708, 32406909]; TMEM38B [PMID 28537708, 32406909]; TMEM39B [PMID 28537708, 32406909]; TMEM65 [PMID 28537708, 32406909]; TMEM70 [PMID 28537708, 32406909]; TMF1 [PMID 28537708, 32406909]; TMSB10 [PMID 28537708, 32406909]; TMX3 [PMID 28537708, 32406909]; TNC [PMID 28537708, 32406909]; TNF [PMID 22868225, 22955273, 24140498, 25194983, 25349987, 29859237]; TNFAIP3 [PMID 28537708, 32406909].
AS3MT changes the state of TNFAIP8L1 [PMID 28537708, 32406909]; TNFSF10 [PMID 28537708, 32406909]; TNKS [PMID 28537708, 32406909]; TNKS2 [PMID 28537708, 32406909]; TNPO1 [PMID 28537708, 32406909]; TNPO3 [PMID 28537708, 32406909]; TNRC18 [PMID 28537708, 32406909]; TNRC6A [PMID 28537708, 32406909]; TNS4 [PMID 28537708, 32406909]; TOMM22 [PMID 28537708, 32406909]; TOMM5 [PMID 28537708, 32406909]; TOMM6 [PMID 28537708, 32406909]; TOMM7 [PMID 28537708, 32406909]; TONSL [PMID 28537708, 32406909]; TOP2A [PMID 28537708, 32406909]; TOP2B [PMID 28537708, 32406909]; TOR1AIP1 [PMID 28537708, 32406909]; TP53 [PMID 20199942, 22366412, 25281835, 28537708, 30177839, 33097607]; TP53BP2 [PMID 28537708, 32406909]; TPCN1 [PMID 28537708, 32406909]; TPD52 [PMID 28537708, 32406909]; TPI1 [PMID 28537708, 32406909]; TPK1 [PMID 28537708, 32406909]; TPM3 [PMID 28537708, 32406909]; TPM4 [PMID 28537708, 32406909].
AS3MT changes the state of TPP2 [PMID 28537708, 32406909]; TPRKB [PMID 28537708, 32406909]; TPT1 [PMID 28537708, 32406909]; TPX2 [PMID 28537708, 32406909]; TRANK1 [PMID 28537708, 32406909]; TRAPPC10 [PMID 28537708, 32406909]; TRAPPC2L [PMID 28537708, 32406909]; TRAPPC5 [PMID 28537708, 32406909]; TRAPPC8 [PMID 28537708, 32406909]; TRHDE [PMID 28537708, 32406909]; TRIM25 [PMID 28537708, 32406909]; TRIM28 [PMID 28537708, 32406909]; TRIM38 [PMID 28537708, 32406909]; TRIM5 [PMID 28537708, 32406909]; TRIM67 [PMID 28537708, 32406909]; TRIM69 [PMID 28537708, 32406909]; TRIM9 [PMID 28537708, 32406909]; TRIO [PMID 28537708, 32406909]; TRIP11 [PMID 28537708, 32406909]; TRIP12 [PMID 28537708, 32406909]; TRMT112 [PMID 28537708, 32406909]; TRPS1 [PMID 28537708, 32406909]; TRRAP [PMID 28537708, 32406909]; TRUB1 [PMID 28537708, 32406909]; TSG101 [PMID 28537708, 32406909].
AS3MT changes the state of TSPO [PMID 28537708, 32406909]; TSR2 [PMID 28537708, 32406909]; TTC1 [PMID 28537708, 32406909]; TTC23 [PMID 28537708, 32406909]; TTC28 [PMID 28537708, 32406909]; TTC33 [PMID 28537708, 32406909]; TTLL5 [PMID 28537708, 32406909]; TUBA1B [PMID 28537708, 32406909]; TUBA1C [PMID 28537708, 32406909]; TUBA3C [PMID 28537708, 32406909]; TUBB [PMID 28537708, 32406909]; TUBB4A [PMID 28537708, 32406909]; TUBB4B [PMID 28537708, 32406909]; TUBGCP3 [PMID 28537708, 32406909]; TUSC2 [PMID 28537708, 32406909]; TXLNB [PMID 28537708, 32406909]; TXN [PMID 28537708, 32406909]; TXNDC9 [PMID 28537708, 32406909]; TXNL1 [PMID 19349280, 28537708]; TXNL4A [PMID 28537708, 32406909]; TXNRD1 [PMID 28537708, 32406909]; TYSND1 [PMID 28537708, 32406909]; TYW1 [PMID 28537708, 32406909]; UACA [PMID 28537708, 32406909]; UBA2 [PMID 28537708, 32406909].
AS3MT changes the state of UBA52 [PMID 28537708, 32406909]; UBALD2 [PMID 28537708, 32406909]; UBAP2L [PMID 28537708, 32406909]; UBB [PMID 28537708, 32406909]; UBE2B [PMID 28537708, 32406909]; UBE2C [PMID 28537708, 32406909]; UBE2D2 [PMID 28537708, 32406909]; UBE2E1 [PMID 28537708, 32406909]; UBE2E2 [PMID 28537708, 32406909]; UBE2E3 [PMID 28537708, 32406909]; UBE2H [PMID 28537708, 32406909]; UBE2N [PMID 28537708, 32406909]; UBE2S [PMID 28537708, 32406909]; UBE2V2 [PMID 28537708, 32406909]; UBE3A [PMID 28537708, 32406909]; UBE3C [PMID 28537708, 32406909]; UBE4B [PMID 28537708, 32406909]; UBL5 [PMID 28537708, 32406909]; UBN2 [PMID 28537708, 32406909]; UBR2 [PMID 28537708, 32406909]; UBR4 [PMID 28537708, 32406909]; UBR5 [PMID 28537708, 32406909]; UBXN1 [PMID 28537708, 32406909]; UBXN2A [PMID 28537708, 32406909]; UFC1 [PMID 28537708, 32406909].
AS3MT changes the state of UFL1 [PMID 28537708, 32406909]; UGGT1 [PMID 28537708, 32406909]; UGP2 [PMID 28537708, 32406909]; UHMK1 [PMID 28537708, 32406909]; UHRF2 [PMID 28537708, 32406909]; ULBP1 [PMID 28537708, 32406909]; ULK1 [PMID 28537708, 32406909]; UMPS [PMID 28537708, 32406909]; UNC119B [PMID 28537708, 32406909]; UQCC2 [PMID 28537708, 32406909]; UQCC4 [PMID 28537708, 32406909]; UQCC6 [PMID 28537708, 32406909]; UQCR10 [PMID 28537708, 32406909]; UQCRB [PMID 28537708, 32406909]; UQCRC1 [PMID 28537708, 32406909]; UQCRH [PMID 28537708, 32406909]; UQCRQ [PMID 28537708, 32406909]; UROD [PMID 28537708, 32406909]; USP12 [PMID 28537708, 32406909]; USP25 [PMID 28537708, 32406909]; USP32P1 [PMID 28537708, 32406909]; USP35 [PMID 28537708, 32406909]; USP39 [PMID 28537708, 32406909]; USP4 [PMID 28537708, 32406909]; USP42 [PMID 28537708, 32406909].
AS3MT changes the state of USP46 [PMID 28537708, 32406909]; USP47 [PMID 28537708, 32406909]; USP48 [PMID 28537708, 32406909]; USP53 [PMID 28537708, 32406909]; USP7 [PMID 28537708, 32406909]; USP9X [PMID 28537708, 32406909]; UTP11 [PMID 28537708, 32406909]; UTP15 [PMID 28537708, 32406909]; UVRAG [PMID 28537708, 32406909]; UXT [PMID 28537708, 32406909]; VAMP4 [PMID 28537708, 32406909]; VAPA [PMID 28537708, 32406909]; VASH2 [PMID 28537708, 32406909]; VAV2 [PMID 28537708, 32406909]; VCF2 [PMID 28537708, 32406909]; VDAC2 [PMID 28537708, 32406909]; VDAC3 [PMID 28537708, 32406909]; VEGFA [PMID 28537708, 29596344]; VIM [PMID 28537708, 32406909]; VPS13A [PMID 28537708, 32406909]; VPS13C [PMID 28537708, 32406909]; VPS13D [PMID 28537708, 32406909]; VPS29 [PMID 28537708, 32406909]; VPS41 [PMID 28537708, 32406909]; VPS53 [PMID 28537708, 32406909].
AS3MT changes the state of VPS54 [PMID 28537708, 32406909]; VPS8 [PMID 28537708, 32406909]; VTA1 [PMID 28537708, 32406909]; WAC [PMID 28537708, 32406909]; WAPL [PMID 28537708, 32406909]; WASHC3 [PMID 28537708, 32406909]; WASHC4 [PMID 28537708, 32406909]; WASHC5 [PMID 28537708, 32406909]; WDFY1 [PMID 28537708, 32406909]; WDFY3 [PMID 28537708, 32406909]; WDHD1 [PMID 28537708, 32406909]; WDR11 [PMID 28537708, 32406909]; WDR44 [PMID 28537708, 32406909]; WDR5 [PMID 28537708, 32406909]; WDR54 [PMID 28537708, 32406909]; WDR62 [PMID 28537708, 32406909]; WDR70 [PMID 28537708, 32406909]; WDR75 [PMID 28537708, 32406909]; WDR89 [PMID 28537708, 32406909]; WNK1 [PMID 28537708, 32406909]; WRN [PMID 28537708, 32406909]; WWC3 [PMID 28537708, 32406909]; XBP1 [PMID 22215663, 28537708, 32406909]; XDH [PMID 28537708, 32406909]; XPO4 [PMID 28537708, 32406909].
AS3MT changes the state of XPOT [PMID 28537708, 32406909]; XPR1 [PMID 28537708, 32406909]; XRCC6 [PMID 28537708, 32406909]; XRN1 [PMID 28537708, 32406909]; YAP1 [PMID 28537708, 32406909]; YBX1 [PMID 28537708, 32406909]; YDJC [PMID 28537708, 32406909]; YEATS2 [PMID 28537708, 32406909]; YEATS4 [PMID 28537708, 32406909]; YJU2 [PMID 28537708, 32406909]; YLPM1 [PMID 28537708, 32406909]; YPEL2 [PMID 28537708, 32406909]; YPEL5 [PMID 28537708, 32406909]; YTHDC1 [PMID 28537708, 32406909]; YWHAB [PMID 28537708, 32406909]; YWHAE [PMID 28537708, 32406909]; ZBTB38 [PMID 28537708, 32406909]; ZBTB49 [PMID 28537708, 32406909]; ZC3H11A [PMID 28537708, 32406909]; ZC3H12C [PMID 28537708, 32406909]; ZC3H7A [PMID 28537708, 32406909]; ZCCHC10 [PMID 28537708, 32406909]; ZCCHC14 [PMID 28537708, 32406909]; ZCCHC17 [PMID 28537708, 32406909]; ZCCHC2 [PMID 28537708, 32406909].
AS3MT changes the state of ZCCHC24 [PMID 28537708, 32406909]; ZCCHC7 [PMID 28537708, 32406909]; ZCRB1 [PMID 28537708, 32406909]; ZDHHC17 [PMID 28537708, 32406909]; ZEB1 [PMID 28537708, 32406909]; ZEB2 [PMID 28537708, 32406909]; ZFAND1 [PMID 28537708, 32406909]; ZFAND2A [PMID 28537708, 32406909]; ZFAND6 [PMID 28537708, 32406909]; ZFAT [PMID 28537708, 32406909]; ZFP1 [PMID 28537708, 32406909]; ZFP36 [PMID 28537708, 32406909]; ZFP82 [PMID 28537708, 32406909]; ZFPL1 [PMID 28537708, 32406909]; ZFR [PMID 28537708, 32406909]; ZFX [PMID 28537708, 32406909]; ZFYVE16 [PMID 28537708, 32406909]; ZFYVE26 [PMID 28537708, 32406909]; ZFYVE9 [PMID 28537708, 32406909]; ZKSCAN1 [PMID 28537708, 32406909]; ZMIZ1 [PMID 28537708, 32406909]; ZMYM1 [PMID 28537708, 32406909]; ZMYM2 [PMID 28537708, 32406909]; ZMYM4 [PMID 28537708, 32406909]; ZMYND8 [PMID 28537708, 32406909].
AS3MT changes the state of ZNF106 [PMID 28537708, 32406909]; ZNF133 [PMID 28537708, 32406909]; ZNF136 [PMID 28537708, 32406909]; ZNF14 [PMID 28537708, 32406909]; ZNF142 [PMID 28537708, 32406909]; ZNF160 [PMID 28537708, 32406909]; ZNF165 [PMID 28537708, 32406909]; ZNF17 [PMID 28537708, 32406909]; ZNF185 [PMID 28537708, 32406909]; ZNF217 [PMID 28537708, 32406909]; ZNF277 [PMID 28537708, 32406909]; ZNF284 [PMID 28537708, 32406909]; ZNF317 [PMID 28537708, 32406909]; ZNF318 [PMID 28537708, 32406909]; ZNF331 [PMID 28537708, 32406909]; ZNF37A [PMID 28537708, 32406909]; ZNF37BP [PMID 28537708, 32406909]; ZNF385D [PMID 28537708, 32406909]; ZNF407 [PMID 28537708, 32406909]; ZNF415 [PMID 28537708, 32406909]; ZNF426 [PMID 28537708, 32406909]; ZNF430 [PMID 28537708, 32406909]; ZNF432 [PMID 28537708, 32406909]; ZNF443 [PMID 28537708, 32406909]; ZNF45 [PMID 28537708, 32406909].
AS3MT changes the state of ZNF462 [PMID 28537708, 32406909]; ZNF468 [PMID 28537708, 32406909]; ZNF490 [PMID 28537708, 32406909]; ZNF507 [PMID 28537708, 32406909]; ZNF525 [PMID 28537708, 32406909]; ZNF543 [PMID 28537708, 32406909]; ZNF558 [PMID 28537708, 32406909]; ZNF567 [PMID 28537708, 32406909]; ZNF593 [PMID 28537708, 32406909]; ZNF598 [PMID 28537708, 32406909]; ZNF605 [PMID 28537708, 32406909]; ZNF610 [PMID 28537708, 32406909]; ZNF611 [PMID 28537708, 32406909]; ZNF614 [PMID 28537708, 32406909]; ZNF615 [PMID 28537708, 32406909]; ZNF616 [PMID 28537708, 32406909]; ZNF638 [PMID 28537708, 32406909]; ZNF669 [PMID 28537708, 32406909]; ZNF684 [PMID 28537708, 32406909]; ZNF699 [PMID 28537708, 32406909]; ZNF704 [PMID 28537708, 32406909]; ZNF711 [PMID 28537708, 32406909]; ZNF721 [PMID 28537708, 32406909]; ZNF75A [PMID 28537708, 32406909]; ZNF799 [PMID 28537708, 32406909].
AS3MT changes the state of ZNF800 [PMID 28537708, 32406909]; ZNF845 [PMID 28537708, 32406909]; ZNF846 [PMID 28537708, 32406909]; ZNFX1 [PMID 28537708, 32406909]; ZRANB1 [PMID 28537708, 32406909]; ZRANB2 [PMID 28537708, 32274925]; ZSWIM6 [PMID 28537708, 32406909]; ZWINT [PMID 28537708, 32406909]; ZXDC [PMID 28537708, 32406909]; ZYG11B [PMID 28537708, 32406909]; ZYX [PMID 28537708, 32406909]; ZZEF1 [PMID 28537708, 32406909]; ZZZ3 [PMID 28537708, 32406909].
AS3MT controls consumption of Arsenic [PMID 15025511, 15808521, 15929903, 16102566, 16407288, 16841956 and 27 more]; arsenic acid [PMID 28537708]; arsenite(3-) [PMID 22005461, 22868225, 22955273, 25194983, 25325836, 25349987]; methylarsonic acid [PMID 22868225, 22955273, 25194983, 25349987]; methylarsonous acid [PMID 22868225, 22955273, 25194983, 25349987, 25997655]; sodium arsenite [PMID 16407288, 21447609, 22575231].
AS3MT controls expression of CASP1 [PMID 35226250]; CCN1 [PMID 37682722]; CDH2 [PMID 37682722]; IL1B [PMID 35226250]; MMP2 [PMID 37682722]; NLRP3 [PMID 35226250]; VIM [PMID 37682722].
AS3MT controls production of arsenite(3-) [PMID 28537708]; dimethylarsinic acid [PMID 22868225, 24845704, 32650499]; dimethylarsinous acid [PMID 22868225, 22955273, 25194983, 25349987, 29859237]; methylarsonic acid [PMID 22005461, 22868225, 24845704]; methylarsonite [PMID 22955273]; methylarsonous acid [PMID 25194983, 29859237].
AS3MT has its expression controlled by NOG [PMID 27188386].
AS3MT has its state changed by ABCC1 [PMID 12018890, 12485947, 12504668, 15498506, 15561710, 15845416 and 5 more]; ABCG2 [PMID 20332504, 22955273, 25349987]; AKR1C3 [PMID 21910479, 27721063]; AKR7A2 [PMID 21910479, 22001351, 22955273, 25349987, 27721063]; ALB [PMID 11961005, 27721063]; ALOX5 [PMID 10698703, 27721063]; AOC3 [PMID 16081681, 27721063]; APP [PMID 12192006, 24276282, 27721063]; AQP7 [PMID 11972053, 22955273, 25349987]; AQP9 [PMID 11972053, 15336539, 16968895, 19100828, 19341753, 22955273 and 4 more]; ATP7A [PMID 27721063, 29058724]; ATP7B [PMID 22955273, 24368744, 25349987]; BGN [PMID 22955273, 25349987, 35234341]; BMI1 [PMID 21445297, 22955273, 25349987]; CAT [PMID 7491977, 9825118, 11297530, 11641398, 18930813, 19231354 and 7 more]; CSF2 [PMID 27721063, 37871686]; CSF3 [PMID 22940758, 35226250]; CTSL [PMID 22955273, 23968587, 25349987]; CXCL8 [PMID 22955273, 25349987, 28238931]; CYP1A1 [PMID 22955273, 25061110, 25349987, 27721063, 35395335]; CYP1A2 [PMID 22955273, 25061110, 25349987, 27721063, 31102647]; CYP2C19 [PMID 22955273, 25349987, 31102647]; CYP2C9 [PMID 25061110, 27721063]; CYP2D6 [PMID 22955273, 25061110, 25349987, 27721063, 31102647]; CYP2E1 [PMID 10573527, 22955273, 25061110, 25349987, 27721063].
AS3MT has its state changed by CYP3A4 [PMID 22955273, 25061110, 25349987, 25451576, 27485346, 27721063 and 1 more]; CYP3A5 [PMID 22955273, 25349987, 26302866]; CYP4A11 [PMID 25061110, 27721063]; DCXR [PMID 27721063, 28595002]; DDC [PMID 11445284, 22955273, 24124590, 25349987]; DEK [PMID 22955273, 25349987, 28558019]; EPO [PMID 22013135, 22955273, 25349987]; GCLC [PMID 11673643, 12504668, 16599007, 17724089, 18556457, 21728338 and 3 more]; GCLM [PMID 12975258, 17724089, 22955273, 25349987, 32715377]; GPX1 [PMID 8824885, 27721063]; GSK3B [PMID 22955273, 25246272, 25349987]; GSS [PMID 18487201, 22955273, 25349987]; GSTA1 [PMID 16890185, 22955273, 25349987]; GSTM1 [PMID 21925487, 22955273, 25349987, 25420021]; GSTO1 [PMID 16930657, 22955273, 25349987]; HMOX1 [PMID 15602829, 22955273, 25349987]; HTN3 [PMID 18975018, 27721063]; IAPP [PMID 23793354, 27721063]; IFNG [PMID 24518246, 27721063]; IGF1 [PMID 22843358, 27721063]; IL13 [PMID 24518246, 27721063]; IL1B [PMID 10802230, 22955273, 25349987, 27721063]; INS [PMID 22031853, 22955273, 25349987, 26739624, 27721063]; KEAP1 [PMID 21972102, 22955273, 25349987]; KLF4 [PMID 21833590, 22955273, 25349987].
AS3MT has its state changed by MPO [PMID 22955273, 25349987, 31288001]; MYC [PMID 12226097, 22955273, 25349987]; NFE2L2 [PMID 11287661, 19608619, 20124447, 22546375, 22955273, 24211276 and 4 more]; NNMT [PMID 22955273, 25349987, 31909875]; NQO1 [PMID 9343371, 15044633, 19608619, 21034357, 22955273, 25349987 and 1 more]; OTUB1 [PMID 22955273, 25349987, 35234341]; PARK7 [PMID 18331584, 22955273, 25349987]; PDGFRB [PMID 22955273, 25349987, 29857117]; PNP [PMID 12928150, 19248796, 22955273, 25349987]; PON1 [PMID 20079818, 22955273, 25349987]; PON3 [PMID 20079818, 22955273, 25349987]; POR [PMID 20561902, 21215309, 25061110, 27558805, 27721063, 29058724]; PRDX1 [PMID 27721063]; PRKCD [PMID 25523949, 27721063]; PRNP [PMID 17112476, 27721063]; PTMA [PMID 19442654, 22955273, 25349987]; RFK [PMID 21308351, 22955273, 25349987]; SIRT6 [PMID 27721063, 36356655]; SLC2A1 [PMID 17064664, 35226250]; SLC39A2 [PMID 18385089, 22955273, 25349987]; SLC3A1 [PMID 18845132, 22955273, 25349987]; SLC45A4 [PMID 27721063, 29058724]; SLC7A11 [PMID 22955273, 25349987, 35234341]; SLCO1B1 [PMID 16479312, 22955273, 25349987]; SNCA [PMID 22955273, 25349987, 27026137, 27424009, 27721063].
AS3MT has its state changed by SOD1 [PMID 8824885, 27721063]; SOD2 [PMID 10464329, 11297530, 12538496, 15130278, 16162655, 16910777 and 8 more]; TGFB1 [PMID 11260395, 14732287, 22955273, 25349987, 34769192]; TNF [PMID 7534305, 9374527, 9535218, 10802230, 12723939, 19608869 and 6 more]; TP53 [PMID 12967322, 22955273, 25349987]; TXNRD1 [PMID 22955273, 23360449, 25349987]; TYR [PMID 20685355, 22955273, 25349987]; VEGFA [PMID 27721063, 31162603].
AS3MT is affected by Arsenic [PMID 32539644, 32930475]; Arsenic Trioxide [PMID 31355259, 35226250, 36399430]; Dithiothreitol [PMID 25349987]; L-cysteine [PMID 22955273, 25349987]; N(alpha)-methyl-L-tryptophan [PMID 31054353]; S-Adenosyl-L-methionine [PMID 22955273]; Selenium [PMID 19167370]; TCEP [PMID 22955273, 25349987]; acrylamide [PMID 32763439]; aflatoxin B1 [PMID 20106945]; arsenite(3-); benzo[a]pyrene [PMID 27901495]; bisphenol A [PMID 24901218, 25181051]; butanal [PMID 26079696]; caffeine [PMID 35688186]; cisplatin [PMID 21791302]; copper(II) sulfate [PMID 19549813]; cyanocob(III)alamin [PMID 20049124]; cyclosporin A [PMID 19770486, 20106945, 25562108]; dimethylarsinic acid [PMID 36399430]; dorsomorphin [PMID 27188386]; flame retardant [PMID 27219277]; folic acid [PMID 20049124]; glutathione [PMID 22868225, 22955273, 25349987]; hydrogen peroxide [PMID 27721063].
AS3MT is affected by ivermectin [PMID 32959892]; methylarsonic acid [PMID 36399430]; methylarsonous acid [PMID 24625837]; nickel atom [PMID 24768652, 25583101]; panobinostat [PMID 21791302]; paracetamol [PMID 22230336]; phenylmercury acetate [PMID 26272509, 27188386]; proanthocyanidin [PMID 31355259]; pyrrolizidine alkaloid [PMID 26100227]; silicon dioxide [PMID 25895662]; sodium arsenate [PMID 36513130]; sodium arsenite [PMID 25194983, 29361514, 30430156, 33141059, 36399430, 37956786]; sunitinib [PMID 31533062]; urethane [PMID 28818685]; valproic acid [PMID 17292431, 23179753, 25979313, 26272509, 27188386, 28001369].
AS3MT is in a complex with NLRP3.